Kinetic measurements of one enzymatic reaction
Rattus norvegicus: 3alpha-hydroxysteroid dehydrogenase (A-specific) (EC 1.1.1.213), Akr1c9 (P23457). Source: Identification of 7 alpha,12 alpha-dihydroxy-5 beta-cholestan-3-one 3 alpha-hydroxysteroid dehydrogenase (PMID 3459552).
  reverse direction; tissue liver; rate law Michaelis-Menten; recombinant; pH 7.4, 30 °C; Km(7alpha-Hydroxy-5beta-cholestan-3-one) 0.0004665 M, kcat/Km(7alpha-Hydroxy-5beta-cholestan-3-one) 500 M^-1 s^-1, concentration(NADH) 0.0001 M, concentration(7alpha-Hydroxy-5beta-cholestan-3-one) 0 to 0.0001 M, kcat 0.2483 s^-1

Reaction: NAD+ + 3alpha,7alpha-Dihydroxy-5beta-cholestane <-> NADH + H+ + 7alpha-Hydroxy-5beta-cholestan-3-one (SABIO-RK)